YLL067C (SGD:S000003990)
Organism: Saccharomyces cerevisiae S288C
Type: Gene Ontology causal activity model

Annotated activities:
- YLL067C has helicase activity [PMID 9837911]
- YLL067C has no recorded biological process [GO_REF:0000015]
Other statements:
- YLL067C has no recorded location [GO_REF:0000015]